JAKMIP2
Organism: Homo sapiens
Identifier: Q96AA8
Protein name: Janus kinase and microtubule-interacting protein 2

Regulation collected from pathway and interaction resources:
1. Signalling regulators without a cited paper, each activates JAKMIP2: PREB [Wang]
2. Binding partners, no direction known: CLIP4 [HuRI, IntAct; PMID 25416956, 32296183]; PRPF31 [HINT, IntAct; PMID 25910212, 25416956, 27107012]; TRIM29 [HPRD, SPIKE; PMID 16189514, 17145710]

Intercellular roles and location: intracellular, transmembrane, transmembrane predicted